Relations of Homo sapiens COX7A2L in Recon X, through Pathway Commons
Pathway Commons derived these pairs by rule from the database's reactions. Any PMIDs belong to those reactions, and may not test the pair.

COX7A2L catalyses a step that follows the step catalysed by ALDH1B1 [PMID 10453733, 10869362, 11047755, 12241082]; ALDH2 [PMID 10453733, 10869362, 11047755, 12241082]; ALDH3A2 [PMID 10453733, 10869362, 11047755, 12241082]; ALDH7A1 [PMID 10453733, 10869362, 11047755, 12241082]; ALDH9A1 [PMID 10453733, 10869362, 11047755, 12241082]; CYB5D1 [PMID 10869362, 12241082, 18831974]; SUOX [PMID 10869362, 12241082, 14729666]; VNN1 [PMID 10453733, 10869362, 11047755, 12241082]; VNN2 [PMID 10453733, 10869362, 11047755, 12241082]; VNN3P [PMID 10453733, 10869362, 11047755, 12241082].
COX7A2L catalyses a step that precedes the step catalysed by ALDH1B1 [PMID 10453733, 10869362, 11047755, 12241082]; ALDH2 [PMID 10453733, 10869362, 11047755, 12241082]; ALDH3A2 [PMID 10453733, 10869362, 11047755, 12241082]; ALDH7A1 [PMID 10453733, 10869362, 11047755, 12241082]; ALDH9A1 [PMID 10453733, 10869362, 11047755, 12241082]; CYB5D1 [PMID 10869362, 12241082, 18831974]; SOD2 [PMID 9376114, 10869362, 12241082, 12649272]; SUOX [PMID 10869362, 12241082, 14729666]; VNN1 [PMID 10453733, 10869362, 11047755, 12241082]; VNN2 [PMID 10453733, 10869362, 11047755, 12241082]; VNN3P [PMID 10453733, 10869362, 11047755, 12241082].
COX7A2L controls consumption of ferrocytochrome c [PMID 10869362, 12241082].
COX7A2L controls production of ferricytochrome c [PMID 10869362, 12241082]; superoxide [PMID 10869362, 12241082].
COX7A2L is in a complex with COX4I1; COX4I2; COX5A; COX5B; COX6A1; COX6A2; COX6B1; COX6B2; COX6C; COX7A1; COX7A2; COX7B; COX7B2; COX7C; COX8A; COX8C.